Category: BTB domain containing
Organism: Homo sapiens
Source: HGNC, mainclass

Members (134):
- ABTB1, ABTB2, ABTB3, ANKFY1, BACH1, BACH2, BCL6, BCL6B, BTBD1, BTBD10, BTBD16, BTBD17, BTBD18, BTBD19, BTBD2, BTBD3, BTBD6, BTBD7, BTBD8, BTBD9, CCIN, ENC1, GAN, GMCL1, GZF1, HIC1, HIC2, IBTK, IPP, IVNS1ABP, KBTBD11, KBTBD12, KBTBD13, KBTBD2, KBTBD3, KBTBD4, KBTBD6, KBTBD7, KBTBD8, KCTD10, KCTD9, KEAP1, KLHL1, KLHL10, KLHL11, KLHL12, KLHL13, KLHL14, KLHL15, KLHL17
- KLHL18, KLHL2, KLHL20, KLHL21, KLHL22, KLHL23, KLHL24, KLHL25, KLHL26, KLHL28, KLHL29, KLHL3, KLHL30, KLHL31, KLHL32, KLHL34, KLHL35, KLHL36, KLHL38, KLHL4, KLHL40, KLHL41, KLHL5, KLHL6, KLHL7, KLHL8, KLHL9, LGALS3BP, LZTR1, MYNN, NACC1, NACC2, PATZ1, RCBTB1, RCBTB2, RHOBTB1, RHOBTB2, RHOBTB3, SLX4, SPOP, SPOPL, TNFAIP1, ZBTB1, ZBTB10, ZBTB11, ZBTB12, ZBTB14, ZBTB16, ZBTB17, ZBTB18
- ZBTB2, ZBTB20, ZBTB21, ZBTB22, ZBTB24, ZBTB25, ZBTB26, ZBTB3, ZBTB32, ZBTB33, ZBTB34, ZBTB37, ZBTB38, ZBTB39, ZBTB4, ZBTB40, ZBTB41, ZBTB42, ZBTB43, ZBTB44, ZBTB45, ZBTB46, ZBTB47, ZBTB48, ZBTB49, ZBTB5, ZBTB6, ZBTB7A, ZBTB7B, ZBTB7C, ZBTB8A, ZBTB8B, ZBTB9, ZNF131